SynGO synapse annotation of Map1lc3b
Organism: Rattus norvegicus
Type: Gene Ontology causal activity model
Rationale: Super-resolution STED imaging performed in rat hippocampal neurons revealed localization of MAP1BLC3 at the presynaptic boutons labeled by Synaptophysin.. Experimental description: This antibody was purified from hybridoma (clone 4E12) supernatant using protein A agarose. This hybridoma was established by fusion of mouse myeloma cell P3U1 with C3H mouse lymphocyte immunized with the recombinant human LC3 [MAP1LC3B (1-120 aa)]. This antibody reacts with LC3 (MAP1LC3A, B) on Immunocytochemistry, Western blotting and Immunoprecipitation.

Annotated activities:
1. activity of Map1lc3b [cell-based assay, immunodetection assay, super-resolution microscopy: PMID 31784514]
   occurs in: presynapse (part of hippocampal formation) [PMID 31784514]

Gene products: Map1lc3b